Curated chemical-gene interactions, Comparative Toxicogenomics Database
Organism: Mus musculus

Interactions in context:
- 3-aminobenzamide inhibits the reaction [[the compound results in increased abundance of nitroxyl] which results in increased activity of CASP3 protein] (PMID 11744336)
- [the compound results in increased abundance of nitroxyl] which results in increased activity of CASP3 protein (PMID 11744336)

Effects on cell and tissue processes:
- [the compound results in increased abundance of nitroxyl] which results in increased cellular response to DNA damage stimulus, in Thymocytes (PMID 11744336)
- 3-aminobenzamide inhibits the reaction [[the compound results in increased abundance of nitroxyl] which results in increased negative regulation of mitochondrial membrane potential], in Thymocytes (PMID 11744336)
- [the compound results in increased abundance of nitroxyl] which results in increased negative regulation of mitochondrial membrane potential, in Thymocytes (PMID 11744336)
- 3-aminobenzamide inhibits the reaction [[the compound results in increased abundance of nitroxyl] which results in increased positive regulation of apoptotic DNA fragmentation], in Thymocytes (PMID 11744336)
- [the compound results in increased abundance of nitroxyl] which results in increased positive regulation of apoptotic DNA fragmentation, in Thymocytes (PMID 11744336)
- 1,2-bis(2-aminophenoxy)ethane N,N,N',N'-tetraacetic acid acetoxymethyl ester inhibits the reaction [[the compound results in increased abundance of nitroxyl] which results in increased positive regulation of necrotic cell death], in Thymocytes (PMID 11744336)
- 3-aminobenzamide inhibits the reaction [[the compound results in increased abundance of nitroxyl] which results in increased positive regulation of necrotic cell death], in Thymocytes (PMID 11744336)
- N-(oxo-5,6-dihydrophenanthridin-2-yl)-N,N-dimethylacetamide hydrochloride inhibits the reaction [[the compound results in increased abundance of nitroxyl] which results in increased positive regulation of necrotic cell death], in Thymocytes (PMID 11744336)
- [the compound results in increased abundance of nitroxyl] which results in increased positive regulation of necrotic cell death, in Thymocytes (PMID 11744336)
- potassium ferricyanide inhibits the reaction [[the compound results in increased abundance of nitroxyl] which results in increased positive regulation of necrotic cell death], in Thymocytes (PMID 11744336)
- tempol inhibits the reaction [[the compound results in increased abundance of nitroxyl] which results in increased positive regulation of necrotic cell death], in Thymocytes (PMID 11744336)
- 3-aminobenzamide inhibits the reaction [[the compound results in increased abundance of nitroxyl] which results in increased positive regulation of superoxide anion generation], in Thymocytes (PMID 11744336)
- [the compound results in increased abundance of nitroxyl] which results in increased positive regulation of superoxide anion generation, in Thymocytes (PMID 11744336)
- 3-aminobenzamide inhibits the reaction [[the compound results in increased abundance of nitroxyl] which results in increased protein poly-ADP-ribosylation], in Thymocytes (PMID 11744336)
- [the compound results in increased abundance of nitroxyl] which results in increased protein poly-ADP-ribosylation, in Thymocytes (PMID 11744336)

Compound: oxyhyponitrite (MeSH C021229)
